# 24,25-Dihydrolanosterol
KEGG compound C05109

[Properties]
  Formula: C30H52O
  Exact mass: 428.4018
  Mol weight: 428.73

[Reactions]
  Lanosterol + NADPH + H+ <=> 24,25-Dihydrolanosterol + NADP+ (R03689, EC 1.3.1.72)
  24,25-Dihydrolanosterol + NADPH <=> 4alpha-Methylcholesta-8-en-3beta-ol + NADP+ (R04670)

[Pathways]
  Steroid biosynthesis (map00100)

[Classification]
  Lipids > ST  Sterol lipids > ST01 Sterols > ST0101 Cholesterol and derivatives

[Cross-references]
  CAS: 79-62-9
  PubChem: 7535
  LIPIDMAPS: LMST01010087
  KNApSAcK: C00023781
  NIKKAJI: J40.430F
